PPP1R15A: pathway-derived functional interactions
Reactome functional interaction network. Organism: Homo sapiens.

PPP1R15A is acted on by [activation, same complex, shared input] ZFYVE9.
PPP1R15A is acted on by [expression control] ATF4, BRCA1, FOS, JUN, JUND, MEF2A.
PPP1R15A is functionally linked, without direction, to [same complex, shared input] BMP2, BMP4, BMPR1A, BMPR1B, BMPR2, HJV, PPP1CA, RGMA, RGMB, SMAD7, TGFB1, TGFBR1, TGFBR2, ZFYVE16.
PPP1R15A is functionally linked, without direction, to [same complex] PPP1CB, PPP1CC.
PPP1R15A is functionally linked, without direction, to [shared input] SMAD1.